Relations of Homo sapiens YWHAZ in Comparative Toxicogenomics Database, through Pathway Commons
Gene-to-gene relations here were derived automatically, often by joining two papers through a shared chemical. They need not mean that one gene acts on the other.

YWHAZ catalyses a step that precedes the step catalysed by A2M [PMID 25720493, 35945655]; AQP9 [PMID 9733774, 28798983, 35945655]; CBS [PMID 33180827, 35945655]; FAM66C [PMID 34418280, 35945655]; GSR [PMID 1901343, 35945655]; INS [PMID 25720493, 35945655]; KCND2 [PMID 34418280, 35945655]; LDHB [PMID 23437403, 35945655]; MIR23B [PMID 34418280, 35945655]; NNT [PMID 23504317, 35945655]; NR1I3 [PMID 32428594, 35945655]; PC [PMID 23504317, 35945655]; SLC16A1 [PMID 11785685, 15804185, 25719685, 35945655]; SOD1 [PMID 29419416, 35945655].
YWHAZ changes the state of ADIPOQ [PMID 24802182, 35945655]; AGER [PMID 19833897, 35945655]; ALB [PMID 16313995, 35945655]; APOB [PMID 19489629, 35945655]; APOE [PMID 24802182, 35945655]; AZGP1 [PMID 24802182, 35945655]; BID [PMID 12388107, 19587355, 35945655]; C1R [PMID 24802182, 35945655]; C1S [PMID 24802182, 35945655]; CALU [PMID 24802182, 35945655]; CASP1 [PMID 27783111, 35607288, 35945655, 35961541]; CASP3 [PMID 17309078, 18004065, 22524206, 23453443, 24349266, 24451382 and 8 more]; CASP9 [PMID 30431688, 35945655]; CCL2 [PMID 16600694, 17665966, 19158351, 22036992, 23329836, 32613381 and 2 more]; CCL3 [PMID 35945655, 36416909]; CEACAM1 [PMID 19924377, 35945655]; CEBPA [PMID 24376792, 35945655]; CEBPB [PMID 24376792, 35945655]; CEBPD [PMID 24376792, 35945655]; CFL1 [PMID 24802182, 35945655]; CHD2 [PMID 29042441, 35945655]; COL1A1 [PMID 24802182, 35945655]; COL1A2 [PMID 24802182, 35945655]; COL3A1 [PMID 24802182, 35945655]; COL4A2 [PMID 24802182, 35945655].
YWHAZ changes the state of COL5A1 [PMID 24802182, 35945655]; COL6A1 [PMID 24802182, 35945655]; COL6A2 [PMID 24802182, 35945655]; CTSL [PMID 24802182, 35945655]; CXCL5 [PMID 32613381, 35945655]; CXCL8 [PMID 17665966, 21682256, 35264022, 35945655, 36416909]; DAXX [PMID 14505347, 35945655]; EDN1 [PMID 24376792, 35945655]; ENO1 [PMID 24802182, 35945655]; ENO2 [PMID 24802182, 35945655]; EP300 [PMID 25192544, 35945655]; ERBB2 [PMID 18655187, 35945655]; FN1 [PMID 16320596, 21829520, 24802182, 35945655]; GCG [PMID 838844, 35945655]; GH1 [PMID 838844, 35945655]; GHRL [PMID 28834253, 35945655]; GPT [PMID 35945655, 37586544]; GSDMD [PMID 35607288, 35945655]; GSN [PMID 24802182, 35945655]; HBB [PMID 25679220, 28911973, 35945655]; HIBCH [PMID 24802182, 35945655]; HIF1A [PMID 25192544, 35945655]; HMGB1 [PMID 19833897, 35945655]; HNF4A [PMID 17992261, 35945655]; HP [PMID 24802182, 35945655].
YWHAZ changes the state of HSP90AA1 [PMID 18655187, 35945655]; HSP90B1 [PMID 24802182, 35945655]; HSPB1 [PMID 24802182, 35945655]; ICAM1 [PMID 15304054, 35945655]; IL18 [PMID 34212273, 35607288, 35945655]; IL1A [PMID 23999410, 35945655]; IL1B [PMID 19861503, 26341651, 30031708, 30802477, 31838053, 32643284 and 4 more]; IL6 [PMID 14766238, 15304054, 15528032, 17665966, 21682256, 22036992 and 9 more]; INS [PMID 838844, 9032110, 10430617, 10967106, 15153144, 15531508 and 23 more]; IRS1 [PMID 10430617, 35945655]; JUN [PMID 19833897, 28478229, 35945655]; KCNMA1 [PMID 21413024, 35945655]; KCNMB1 [PMID 21413024, 35945655]; MAFA [PMID 35945655]; MAP3K5 [PMID 14505347, 35945655]; MMP1 [PMID 35945655]; MMP2 [PMID 26179980, 35945655]; MMP9 [PMID 28478229, 35945655]; MTOR [PMID 35945655]; NAMPT [PMID 23536823, 35945655]; NCOR1 [PMID 33930463, 35945655]; NR2F1 [PMID 17992261, 35945655]; PAIP2 [PMID 12820898, 35945655]; PARP1 [PMID 17309078, 28478229, 35945655]; PEBP1 [PMID 24802182, 35945655].
YWHAZ changes the state of PIK3R1 [PMID 7508938, 8223433, 9600074, 9632797, 10362354, 10430617 and 8 more]; PKM [PMID 23086999, 35945655]; PPARGC1A [PMID 35445903, 35945655]; PSMB5 [PMID 24802182, 35945655]; PTGDS [PMID 24802182, 35945655]; PTK2 [PMID 17065336, 17309078, 18973755, 19767878, 19892008, 20224876 and 9 more]; RELA [PMID 19833897, 28478229, 33930463, 35945655]; S100A12 [PMID 19833897, 35945655]; S100A8 [PMID 19833897, 35945655]; S100A9 [PMID 24802182, 35945655]; SELE [PMID 15304054, 35945655]; SERPINE1 [PMID 16320596, 35945655]; SERPINF1 [PMID 24802182, 35945655]; SHBG [PMID 17992261, 35945655]; SIRT1 [PMID 24451382, 35945655]; SLC16A1 [PMID 29851333, 35945655]; SLC2A5 [PMID 12820898, 35945655]; SOD1 [PMID 12626432, 35945655]; SOD2 [PMID 17309078, 24802182, 35945655]; SRI [PMID 33930463, 35945655]; TAGLN [PMID 24802182, 35945655]; TAS1R1 [PMID 33992720, 35945655]; TAS1R2 [PMID 33992720, 35945655]; TAS1R3 [PMID 33992720, 35945655]; TCF19 [PMID 29042441, 35945655].
YWHAZ changes the state of TGFB1 [PMID 17199790, 35945655]; TIMP1 [PMID 24802182, 35945655]; TNF [PMID 11726202, 26341651, 30031708, 30802477, 31838053, 32643284 and 5 more]; TNFRSF11B [PMID 19924377, 35945655]; TXN [PMID 24802182, 35945655]; UCHL3 [PMID 24802182, 35945655]; VCAM1 [PMID 15304054, 35945655]; VEGFA [PMID 12147617, 35945655]; VIM [PMID 24802182, 35945655]; XBP1 [PMID 31022492, 35945655]; XRCC5 [PMID 22926048, 35945655]; XRCC6 [PMID 22926048, 35945655]; YY1 [PMID 35445903, 35945655].
YWHAZ controls production of Lactic Acid [PMID 35945655].
YWHAZ has its expression controlled by FGF2 [PMID 37664457]; G3BP1 [PMID 35945655]; TP53 [PMID 18778698].
YWHAZ has its state changed by FLOT1 [PMID 22669515, 25895662]; FLOT2 [PMID 22669515, 25895662]; OGA.
YWHAZ is affected by 17beta-estradiol [PMID 19167446]; 2,4-dibromophenyl 2,4,6-tribromophenyl ether [PMID 31675489]; 4,4'-sulfonyldiphenol [PMID 34186270]; Arsenic Trioxide [PMID 11940349, 19364129]; Bisphenol B [PMID 34186270]; CD437 [PMID 12958071]; Copper [PMID 22692975, 30911355]; FR900359 [PMID 37730182]; Mercury [PMID 16823088]; N,N,N',N'-tetrakis(2-pyridylmethyl)ethylenediamine [PMID 18778698]; N-Acetyl-S-(1,2-dichlorovinyl)-cysteine [PMID 16844155]; Resveratrol [PMID 12569576]; Selenium [PMID 19244175]; Vitamin E [PMID 19244175]; acetylsalicylic acid [PMID 17303692]; acrolein [PMID 32699268, 32845096]; afimoxifene [PMID 16849584]; aflatoxin B1 [PMID 27153756]; all-trans-retinoic acid [PMID 15498508]; alpha-pinene [PMID 32699268]; anthra[1,9-cd]pyrazol-6(2H)-one [PMID 34999165]; arachidonic acid [PMID 16704987]; aristolochic acid A [PMID 33212167]; bisphenol A [PMID 34186270, 35999755, 37567409, 37664457]; bisphenol F [PMID 34186270].
YWHAZ is affected by bortezomib [PMID 20977926]; cadmium atom [PMID 23369406]; cadmium dichloride [PMID 24527689]; caffeine [PMID 35688186]; chelator [PMID 30911355]; chloropicrin [PMID 26352163]; cisplatin [PMID 27392435]; cobalt dichloride [PMID 19376846]; copper(II) sulfate [PMID 19549813]; enzyme inhibitor [PMID 23301498]; folic acid [PMID 21867686]; ivermectin [PMID 32959892]; manganese(II) chloride [PMID 27913844]; methylmercury compound [PMID 34999165]; ozone [PMID 32699268, 32845096]; phenethyl isothiocyanate; quercetin [PMID 35945655]; retinoid [PMID 28886987]; ribonucleotide; silicon dioxide [PMID 25895662]; sunitinib [PMID 31533062]; tamibarotene [PMID 15498508]; titanium dioxide [PMID 21439344]; triacsin C [PMID 16704987]; valproic acid [PMID 29154799].
YWHAZ is affected by volatile organic compound [PMID 32699268]; zoledronic acid [PMID 28871336].
YWHAZ is in a complex with BAX [PMID 16200196].